Pathway: L-tryptophan degradation via kynurenine pathway
Organism: Burkholderia mallei (strain SAVP1)

Class: Amino-acid degradation

Sub-pathway: L-kynurenine from L-tryptophan
Step 1 of 2: Tryptophan 2,3-dioxygenase, gene kynA (BMASAVP1_A0650), UniProt A1V193, EC 1.13.11.11
  L-tryptophan + O2 = N-formyl-L-kynurenine [RHEA:24536]
  Cofactors: heme
  Evidence for the pathway: by sequence model
Step 2 of 2: Kynurenine formamidase, gene kynB (BMASAVP1_A0652), UniProt A1V195, EC 3.5.1.9
  N-formyl-L-kynurenine + H2O = L-kynurenine + formate + H(+) [RHEA:13009]
  Cofactors: Zn(2+)
  Evidence for the pathway: by sequence model
